FruR regulon
Staphylococcus haemolyticus JCSC1435, RegPrecise 3

Biological process: Fructose utilization
Effector: Fructose-6-phosphate
Regulator family: DeoR
Regulator locus tag: SH2196
Regulog: FruR - Staphylococcaceae
Regulator type: Transcription factor
Regulation mode: repressor
Size: 3 genes in 1 operons
Method: comparative genomics reconstruction; positions are relative to the first gene's start codon

Regulated operons:
Operon fruR-fruB-fruA
  Sites: TGAATGTTTTTGATTGTTTT at -85 (score 5.8); TGATTGTTTTTGACAATTTG at -75 (score 5.1); TGACAATTTGTGATTGAAAA at -65 (score 5.7)
  fruR (SH2196): Transcriptional repressor of the fructose operon, DeoR family
  fruB (SH2195): 1-phosphofructokinase (EC 2.7.1.56)
  fruA (SH2194): PTS system, fructose-specific IIA component (EC 2.7.1.69) / PTS system, fructose-specific IIB component (EC 2.7.1.69) / PTS system, fructose-specific IIC component (EC 2.7.1.69)
